MNXR188249: Imidazole-glycerol-3-phosphate synthase

Reaction: 5-amino-1-(5-phospho-beta-D-ribosyl)imidazole-4-carboxamide (MNXM1103365) + D-erythro-1-(imidazol-4-yl)glycerol 3-phosphate (MNXM1422) + H(+) (MNXM1) + L-glutamate (MNXM741173) = 5-[(5-phospho-1-deoxy-D-ribulos-1-ylimino)methylamino]-1-(5-phospho-beta-D-ribosyl)imidazole-4-carboxamide (MNXM1408) + L-glutamine (MNXM37)
Mass and charge balanced.
Compounds:
- 5-amino-1-(5-phospho-beta-D-ribosyl)imidazole-4-carboxamide (MNXM1103365; chebi:58475), C9H13N4O8P, charge -2, SMILES NC(=O)C1=C(N)N([C@@H]2O[C@H](COP(=O)([O-])[O-])[C@@H](O)[C@H]2O)C=N1
- D-erythro-1-(imidazol-4-yl)glycerol 3-phosphate (MNXM1422; chebi:58278), C6H9N2O6P, charge -2, SMILES O=P([O-])([O-])OC[C@@H](O)[C@@H](O)C1=CNC=N1
- H(+) (MNXM1; mnx:PROTON), H, charge 1, SMILES [H+]
- L-glutamate (MNXM741173; chebi:29985), C5H8NO4, charge -1, SMILES [NH3+][C@@H](CCC(=O)[O-])C(=O)[O-]
- 5-[(5-phospho-1-deoxy-D-ribulos-1-ylimino)methylamino]-1-(5-phospho-beta-D-ribosyl)imidazole-4-carboxamide (MNXM1408; chebi:58525), C15H21N5O15P2, charge -4, SMILES NC(=O)C1=C(NC=NCC(=O)[C@H](O)[C@H](O)COP(=O)([O-])[O-])N([C@@H]2O[C@H](COP(=O)([O-])[O-])[C@@H](O)[C@H]2O)C=N1
- L-glutamine (MNXM37; chebi:58359), C5H10N2O3, charge 0, SMILES NC(=O)CC[C@H]([NH3+])C(=O)[O-]
EC numbers: 2.4.2; 2.4.2.-; 4.1.3.-; 4.3.1; 4.3.2.10 (imidazole glycerol-phosphate synthase); 4.3.2.M2

The same reaction in each source database:
- BiGG IG3PS (Imidazole-glycerol-3-phosphate synthase): 5-Amino-1-(5-Phospho-D-ribosyl)imidazole-4-carboxamide + D-erythro-1-(Imidazol-4-yl)glycerol 3-phosphate + L-Glutamate + H+ = L-Glutamine + 5-[(5-phospho-1-deoxyribulos-1-ylamino)methylideneamino]-1-(5-phosphoribosyl)imidazole-4-carboxamide
- BiGG IG3PS_1 (Imidazole glycerol 3 phosphate synthase): 5-Amino-1-(5-Phospho-D-ribosyl)imidazole-4-carboxamide + D-erythro-1-(Imidazol-4-yl)glycerol 3-phosphate + L-Glutamate + 2 H+ = L-Glutamine + 5-[(5-phospho-1-deoxyribulos-1-ylamino)methylideneamino]-1-(5-phosphoribosyl)imidazole-4-carboxamide
- BiGG IMGPSh (Imizadole glycerol phosphate synthase, chloroplast): 5-Amino-1-(5-Phospho-D-ribosyl)imidazole-4-carboxamide + D-erythro-1-(Imidazol-4-yl)glycerol 3-phosphate + L-Glutamate + H+ = L-Glutamine + 5-[(5-phospho-1-deoxyribulos-1-ylamino)methylideneamino]-1-(5-phosphoribosyl)imidazole-4-carboxamide
- KEGG R04558 (5-[(5-phospho-1-deoxy-D-ribulos-1-ylamino)methylideneamino]-1-(5-phospho-beta-D-ribosyl)imidazole-4-carboxamide D-erythro-1-(imidazol-4-yl)glycerol 3-phosphate-lyase (L-glutamine-hydrolysing; 5-amino-1-(5-phospho-beta-D-ribosyl)imidazole-4-carboxamide-forming)): N-(5'-Phospho-D-1'-ribulosylformimino)-5-amino-1-(5''-phospho-D-ribosyl)-4-imidazolecarboxamide + L-Glutamine <=> D-erythro-1-(Imidazol-4-yl)glycerol 3-phosphate + 1-(5'-Phosphoribosyl)-5-amino-4-imidazolecarboxamide + L-Glutamate
- MetaCyc GLUTAMIDOTRANS-RXN (Imidazole glycerol phosphate synthase amidotransferase subunit (EC 2.4.2.-); Imidazole glycerol phosphate synthase cyclase subunit (EC 4.1.3.-); imidazole glycerol phosphate synthase cyclase subunit): phosphoribulosylformimino-AICAR-phosphate + L-glutamine => H+ + L-glutamate + D-erythro-1-(imidazol-4-yl)-glycerol 3-phosphate + 5-amino-1-(5-phospho-D-ribosyl)imidazole-4-carboxamide
- Rhea 24793: 5-[(5-phospho-1-deoxy-D-ribulos-1-ylimino)methylamino]-1-(5-phospho-beta-D-ribosyl)imidazole-4-carboxamide + L-glutamine = D-erythro-1-(imidazol-4-yl)glycerol 3-phosphate + 5-amino-1-(5-phospho-beta-D-ribosyl)imidazole-4-carboxamide + L-glutamate + H(+)
- SABIO-RK 4234: L-Glutamate + 1-(5'-Phosphoribosyl)-5-amino-4-imidazolecarboxamide + D-erythro-1-(Imidazol-4-yl)glycerol 3-phosphate = L-Glutamine + N-(5'-Phospho-D-1'-ribulosylformimino)-5-amino-1-(5''-phospho-D- ribosyl)-4-imidazolecarboxamide
- ModelSEED rxn03135 (R04558; Imidazole glycerol phosphate synthase amidotransferase subunit (EC 2.4.2.-); Imidazole glycerol phosphate synthase cyclase subunit (EC 4.1.3.-); Imidazole-glycerol-3-phosphate synthase; amidotransferase; imidazole glycerol phosphate synthase; imidazole glycerol phosphate synthase cyclase subunit): L-Glutamate + H+ + D-erythro-imidazol-glycerol-phosphate + AICAR = L-Glutamine + phosphoribulosylformimino-AICAR-phosphate
- ModelSEED rxn19830 (GLUTAMIDOTRANS-RXN.d; Imidazole glycerol phosphate synthase amidotransferase subunit (EC 2.4.2.-); Imidazole glycerol phosphate synthase cyclase subunit (EC 4.1.3.-); Imidazole-glycerol-3-phosphate synthase; amidotransferase; imidazole glycerol phosphate synthase; imidazole glycerol phosphate synthase cyclase subunit): L-Glutamine + phosphoribulosylformimino-AICAR-phosphate = L-Glutamate + H+ + D-erythro-imidazol-glycerol-phosphate + AICAR
- VMH IG3PS: L-glutamine + 5-[(5-phospho-1-deoxyribulos-1-ylamino)methylideneamino]-1-(5-phosphoribosyl)imidazole-4-carboxamide => h + L-glutamate + 5-Amino-1-(5-Phospho-D-ribosyl)imidazole-4-carboxamide + D-erythro-1-(Imidazol-4-yl)glycerol 3-phosphate
